System analysis of metabolomic alterations in lung cancer
Biomarker Identification and Pathway Analysis by Serum Metabolomics of Lung Cancer. Yingrong Chen, et al. Biomed Res Int. 2015;2015:183624. PMC4415745, F2

System analysis of metabolomic alterations in lung cancer. The KEGG database was searched for each disrupted metabolite detected; each KEGG pathway was scored according to the pathway impact. The map was generated using the KEGG reference map. Green boxes indicate enzymatic activities with putative analogous cases in humans.

Candidate Homo sapiens genes, from OCR of the figure and alias matching: UGT8, TFPI
